TauR regulon
Cupriavidus taiwanensis, RegPrecise 3

Biological process: Taurine utilization
Effector: Taurine
Regulator family: GntR/MocR
Regulator locus tag: RALTA_B1590
Regulog: TauR - Ralstonia
Regulator type: Transcription factor
Size: 10 genes in 4 operons
Method: comparative genomics reconstruction; positions are relative to the first gene's start codon

Regulated operons:
Operon tauC2-tauB2
  Site: CTGGCCGAAG-(13)-CTGGCGCAAG at -57 (score 7.4)
  tauC2 (RALTA_B1998): Taurine transport system permease protein TauC
  tauB2 (RALTA_B1999): Taurine transport ATP-binding protein TauB
Operon tauX-tauY
  Site: CTGGCCCAAG-(13)-CTGGCGCTAC at -114 (score 9.5)
  tauX (RALTA_B1591): Putative small subunit of taurine dehydrogenase
  tauY (RALTA_B1592): Taurine dehydrogenase, large subunit
Operon tauM-tauL-tauK
  Site: GTGGCCGCAT-(13)-CTGGACCGGA at -43 (score 6.6)
  tauM (RALTA_A1247): TRAP-type taurine transporter, small permease component
  tauL (RALTA_A1248): TRAP-type taurine transporter, large permease component
  tauK (RALTA_A1249): TRAP-type taurine transporter, periplasmatic component
Operon tauA-tauB-tauC
  Site: CTGGCCCCAC-(13)-CTGGTCCTAT at -102 (score 8.6)
  tauA (RALTA_B0795): Taurine-binding periplasmic protein TauA
  tauB (RALTA_B0794): Taurine transport ATP-binding protein TauB
  tauC (RALTA_B0793): Taurine transport system permease protein TauC
